Automatic matches of the figure's words to Homo sapiens gene names (unchecked): APC, CD4, IFNG, CRP

Caption: Immune-inflammatory activities in SARS-CoV-2 infection. Immune response against SARS-CoV-2 under normal defense (A) and dysfunctional pathogenic (B) mechanisms. In normal defense mechanisms against SARS-CoV-2, CD4+ helper T cells contribute to the overall adaptive response by recruiting Th1 cells and endorsing B lymphocyte differentiation to produce specific anti-SARS-CoV-2 antibodies. CD4+ and CD8+ T cells also produce IFN to neutralize SARS-CoV-2. APC endorses T cell-mediated immune responses in the cytokine microenvironment. Dysfunctional immune response coupled with lymphopenia yields severe COVID-19 outcomes by endorsing a hyperinflammatory state referred to as a “cytokine storm.” In a cytokine-enriched environment, SARS-CoV-2 induces pyroptosis of lymphocytes via activating NLRP3 inflammasome and caspase 1, which results in the decline in memory Th and regulatory T cell population. APC activates Th17 cells that endorse neutrophilic inflammation and suppress adaptive immunity by activating neutrophils. This pathogenic pathway is further potentiated via pathogenic Th1 cells’ activation by CD4+ T cells. Arrows indicate the downstream cellular events, and red lines indicate inhibition. “↑” indicates upregulation/activation, and “↓” indicates downregulation/suppression. AE cells: alveolar epithelial cells; APC: antigen-presenting cell; CRP: C reactive protein; GM-CSF: granulocyte-macrophage colony-stimulating factor; IFN: interferon; IL: interleukin; NK cells: natural killer cells; NLRF3: NLR family pyrin domain containing 3; TNF: tumor necrosis factor; VEGF: vascular endothelial growth factor.
Paper: COVID-19 and Rheumatoid Arthritis Crosstalk: Emerging Association, Therapeutic Options and Challenges. Saikat Dewanjee, et al. Cells. 2021 Dec;10(12):3291. PMC8699554, F1
Pathway figure: COVID-19 and Rheumatoid Arthritis Crosstalk: Emerging Association, Therapeutic Options and Challenges
